4-nonylphenol
Chironomus riparius, Comparative Toxicogenomics Database, MeSH C041594

4-nonylphenol results in increased expression of mRNA:
- ERR (PMID 20304459)
- RPS3 (PMID 22609975)
